Curated chemical-gene interactions, Comparative Toxicogenomics Database
Organism: Mus musculus

Effects on cell and tissue processes:
- the compound results in increased positive regulation of fatty acid oxidation, in Cell Line (PMID 12842871)

Compound: CP-640186 (MeSH C500312)
